yedL, GNAT family putative N-acetyltransferase (Escherichia coli K-12)

Lipid-related gene in the LIPID MAPS Proteome Database (LMP007703). Gene ID 946437. UniProt P76319.

Synonyms: ECK1931; JW1917
Summary: Expression of yedL appears to be activated by NtrC via the FRAME: [More information is available at EcoCyc: G7040].
Similarity: Belongs to the acetyltransferase family. {ECO:0000305}.
Similarity: Contains 1 N-acetyltransferase domain. {ECO:0000255 PROSITE-ProRule:PRU00532}.
GO function: N-acetyltransferase activity (IEA)
Domains: Acyl-CoA N-acyltransferase; GNAT domain